NCR1 (SGD:S000005927)
GO-CAM causal activity model. Organism: Saccharomyces cerevisiae S288C.

Annotated activities:
- NCR1 acts in sterol transport [direct assay: PMID 31543266]
- NCR1 acts in sphingolipid metabolic process [mutant phenotype: PMID 14970192]
- NCR1 has sterol binding [direct assay: PMID 31543266]
Other statements:
- NCR1 (located in endoplasmic reticulum) [high throughput direct assay: PMID 26928762]
- NCR1 (located in fungal-type vacuole membrane) [high throughput direct assay: PMID 14562095]